A lipid-related gene of Rattus norvegicus (LIPID MAPS Proteome Database).

Function: Lipid droplet-associated protein that maintains the balance between lipogenesis and lipolysis and also regulates fatty acid oxidation in oxidative tissues. Recruits mitochondria to the surface of lipid droplets and is involved in lipid droplet homeostasis by regulating both the storage of fatty acids in the form of triglycerides and the release of fatty acids for mitochondrial fatty acid oxidation. In lipid droplet triacylglycerol hydrolysis, plays a role as a scaffolding protein for three major key lipolytic players: ABHD5, PNPLA2 and LIPE. Reduces the triacylglycerol hydrolase activity of PNPLA2 by recruiting and sequestering PNPLA2 to lipid droplets. Phosphorylation by PKA enables lipolysis probably by promoting release of ABHD5 from the perilipin scaffold and by facilitating interaction of ABHD5 with PNPLA2. Also increases lipolysis through interaction with LIPE and upon PKA-mediated phosphorylation of LIPE. {ECO:0000269 PubMed:21885430, ECO:0000269 PubMed:22127648, ECO:0000269 PubMed:23353597}.
Ptm: Phosphorylated by PKA. Phosphorylated on serine in skeletal muscle at rest or upon lipolytic stimulation
Similarity: Belongs to the perilipin family
Subcellular Location: Lipid droplet. Cytoplasm. Mitochondrion. Note=Lipid droplet surface-associated. Exchanges between lipid droplets and the cytoplasm (By similarity)
Subunit: Homooligomer. Interacts with PNPLA2; prevents interaction of PNPLA2 with ABHD5. Interacts with ABHD5; targets ABHD5 to lipid droplets and promotes interaction of ABHD5 with PNPLA2. Interacts with LIPE. {ECO:0000269 PubMed:23408028, ECO:0000269 PubMed:24303154}.
GO function: lipase binding (IPI)
GO process: lipid particle organization (ISS); lipid storage (IEA); mitochondrion localization (IEA); negative regulation of fatty acid beta-oxidation (ISS); negative regulation of lipase activity (ISS); negative regulation of peroxisome proliferator activated receptor signaling pathway (ISS); negative regulation of reactive oxygen species metabolic process (ISS); negative regulation of triglyceride catabolic process (ISS); positive regulation of fatty acid beta-oxidation (IDA); positive regulation of lipase activity (IDA); positive regulation of lipid storage (IDA); positive regulation of sequestering of triglyceride (IDA); positive regulation of triglyceride biosynthetic process (ISS)
GO component: cytoplasm (ISS); cytosol (IEA); lipid particle (IDA); mitochondrion (IDA)
Domains: Perilipin

This is Plin5, perilipin 5 (Rattus norvegicus).